Cfh PMID:25991857
Organism: Mus musculus
Type: Gene Ontology causal activity model

Activities:
1. activity of Cfh [PMID 25991857]
   is causally upstream of or within response to dietary excess [PMID 25991857]
2. activity of Cfh [PMID 25991857]
   is causally upstream of or within visual perception [PMID 25991857]
3. activity of Cfh [PMID 25991857]
   is causally upstream of or within lipoprotein particle binding [PMID 25991857]
4. activity of Cfh [PMID 25991857]
   is causally upstream of or within retinal pigment epithelium development [PMID 25991857]

Gene products: Cfh